KLHL26: innate immunity interactions
Curated in InnateDB. Organism: Homo sapiens.

CUL3 interacts with KLHL26 (physical association). affinity chromatography technology, PMID 21145461; anti tag coimmunoprecipitation, epithelial cell, embryonic kidney cell line, PMID 21145461